SIRT1 mediates delactylation of YAP1 and TEAD1, promoting inactivation of Hippo signaling (Human).
Organism: Homo sapiens
Type: Gene Ontology causal activity model
Gene products: SIRT1, TEAD1, YAP1

Steps, upstream to downstream:
1. NAD-dependent protein lysine delactylase activity, enabled by SIRT1 [PMID 38512451]
   input: TEAD1 [PMID 38512451]; YAP1 [PMID 38512451]
   occurs in: nucleus [PMID 19934257]
   part of: negative regulation of hippo signaling [PMID 38512451]
   directly negatively regulates (-) step 2 (YAP1 transcription coregulator activity) [PMID 38512451]; step 3 (TEAD1 DNA-binding transcription factor activity) [PMID 38512451]

2. transcription coregulator activity, enabled by YAP1 [PMID 18158288]
   input: TEAD1 [PMID 18579750]
   occurs in: nucleus [PMID 17974916, PMID 18158288]
   part of: hippo signaling [PMID 18158288, PMID 35429439]
   directly positively regulates (+) step 3 (TEAD1 DNA-binding transcription factor activity) [PMID 18158288]

3. DNA-binding transcription factor activity, enabled by TEAD1 [PMID 18579750, PMID 19324877]
   occurs in: nucleus [PMID 38512451]
   part of: hippo signaling [PMID 18579750, PMID 19324877]